Regulon: FasR regulon
Species: Corynebacterium glutamicum ATCC 13032
Database: RegPrecise 3
Biological process: Fatty acid biosynthesis
Regulator family: TetR
Regulator locus tag: cg2737
Regulog: FasR - Corynebacteriaceae
Regulator type: Transcription factor
Regulation mode: repressor
Size: 4 genes in 4 operons
Method: comparative genomics reconstruction; positions are relative to the first gene's start codon

Regulated operons:
Operon fasA
  Site: ACATGAGGGTTTAGTCATCT at -105 (score 5.7)
  fasA (cg0957): [Acyl-carrier-protein] acetyl transferase of FASI (EC 2.3.1.38) / Enoyl-[acyl-carrier-protein] reductase of FASI (EC 1.3.1.9) / 3-hydroxypalmitoyl-[acyl-carrier-protein] dehydratase of FASI (EC 4.2.1.61) / [Acyl-carrier-protein] malonyl transferase of ...
Operon accD1
  Site: ACATGACCATTTCCTCACCT at -2 (score 5.3)
  accD1 (cg0812): Propionyl-CoA carboxylase beta chain (EC 6.4.1.3)
Operon accBC
  Site: ATATGAGTAAGTCCTCATAT at -121 (score 5.4)
  accBC (cg0802): Biotin carboxylase of acetyl-CoA carboxylase (EC 6.3.4.14) / Biotin carboxyl carrier protein of acetyl-CoA carboxylase
Operon fasB
  Site: AGATGACGTTTTCCTCATGA at -168 (score 5.9)
  fasB (cg2743): [Acyl-carrier-protein] acetyl transferase of FASI (EC 2.3.1.38) / Enoyl-[acyl-carrier-protein] reductase of FASI (EC 1.3.1.9) / 3-hydroxypalmitoyl-[acyl-carrier-protein] dehydratase of FASI (EC 4.2.1.61) / [Acyl-carrier-protein] malonyl transferase of ...
